Decrease, Fecundity (F3) leads to Decrease, Population growth rate
Key event relationship 2115, AOP-Wiki
Upstream event: Decrease, Fecundity (F3)
Downstream event: Decrease, Population growth rate

Part of:
- DNA methyltransferase inhibition leading to transgenerational effects (1) (AOP 340)
- DNA methyltransferase inhibition leading to transgenerational effects (2) (AOP 341)